Ortholog: tumor necrosis factor receptor superfamily member 22
KEGG ortholog K05158
Symbol: TNFRSF22

## Functional classification
* KEGG Orthology (KO) > Brite Hierarchies > Protein families: signaling and cellular processes > Cytokine receptors
* Cytokine receptors > Tumor necrosis factor receptors > TNF receptor superfamily

## Genes in model organisms
* Mus musculus (house mouse): Tnfrsf22
* Rattus norvegicus (rat): Tnfrsf22

## References
* Schneider P et al. Identification of a new murine tumor necrosis factor receptor locus that contains two novel murine receptors for tumor necrosis factor-related apoptosis-inducing ligand (TRAIL). J Biol Chem 278:5444-54 (2003) doi:10.1074/jbc.M210783200
